# CD44
Type: protein
Organism: Homo sapiens
Identifier: P16070
Protein name: CD44 antigen

Targets:
1. CD44 increases the expression of ABCG2 by transcriptional regulation (indirect). PMID 34418441
2. CD44 increases the expression of ALDH1A1 by transcriptional regulation (indirect). PMID 34418441
3. CD44 increases the expression of ALDH1A3 by transcriptional regulation (indirect). PMID 34418441
4. CD44 increases the expression of BMI1 by transcriptional regulation (indirect). PMID 34418441
5. CD44 increases the expression of KLF4 by transcriptional regulation (indirect). PMID 34418441
6. CD44 increases the expression of POU5F1 by transcriptional regulation (indirect). PMID 34418441
7. CD44 increases the expression of SOX2 by transcriptional regulation (indirect). PMID 34418441
8. CD44 increases the expression of SPP1 by transcriptional regulation (indirect). PMID 34418441